Organism: Mycobacterium tuberculosis (strain ATCC 25618 / H37Rv)

Member: Phosphomethylpyrimidine synthase, gene thiC (Rv0423c), UniProt P9WG79, EC 4.1.99.17
  5-amino-1-(5-phospho-beta-D-ribosyl)imidazole + S-adenosyl-L-methionine = 4-amino-2-methyl-5-(phosphooxymethyl)pyrimidine + CO + 5'-deoxyadenosine + formate + L-methionine + 3 H(+) [RHEA:24840]
  Cofactors: [4Fe-4S] cluster
  Function: Catalyzes the synthesis of the hydroxymethylpyrimidine phosphate (HMP-P) moiety of thiamine from aminoimidazole ribotide (AIR) in a radical S-adenosyl-L-methionine (SAM)-dependent reaction.
  Evidence for the pathway: by sequence model
Member: Thiazole synthase, gene thiG (Rv0417), UniProt P9WG73, EC 2.8.1.10
  [ThiS sulfur-carrier protein]-C-terminal-Gly-aminoethanethioate + 2-iminoacetate + 1-deoxy-D-xylulose 5-phosphate = [ThiS sulfur-carrier protein]-C-terminal Gly-Gly + 2-[(2R,5Z)-2-carboxy-4-methylthiazol-5(2H)-ylidene]ethyl phosphate + 2 H2O + H(+) [RHEA:26297]
  Location: Cytoplasm
  Evidence for the pathway: by sequence model

Sub-pathway: 4-amino-2-methyl-5-diphosphomethylpyrimidine from 5-amino-1-(5-phospho-D-ribosyl)imidazole
Step 2 of 3: Hydroxymethylpyrimidine/phosphomethylpyrimidine kinase, gene thiD (Rv0422c), UniProt P9WG77, EC 2.7.1.49, 2.7.4.7
  4-amino-5-hydroxymethyl-2-methylpyrimidine + ATP = 4-amino-2-methyl-5-(phosphooxymethyl)pyrimidine + ADP + H(+) [RHEA:23096]
  4-amino-2-methyl-5-(phosphooxymethyl)pyrimidine + ATP = 4-amino-2-methyl-5-(diphosphooxymethyl)pyrimidine + ADP [RHEA:19893]
Step 3 of 3: Hydroxymethylpyrimidine/phosphomethylpyrimidine kinase, gene thiD (Rv0422c), UniProt P9WG77, EC 2.7.1.49, 2.7.4.7
  4-amino-5-hydroxymethyl-2-methylpyrimidine + ATP = 4-amino-2-methyl-5-(phosphooxymethyl)pyrimidine + ADP + H(+) [RHEA:23096]
  4-amino-2-methyl-5-(phosphooxymethyl)pyrimidine + ATP = 4-amino-2-methyl-5-(diphosphooxymethyl)pyrimidine + ADP [RHEA:19893]
  Function: Catalyzes the phosphorylation of hydroxymethylpyrimidine phosphate (HMP-P) to HMP-PP, and of HMP to HMP-P.

Sub-pathway: thiamine phosphate from 4-amino-2-methyl-5-diphosphomethylpyrimidine and 4-methyl-5-(2-phosphoethyl)-thiazole
Step 1 of 1: Thiamine-phosphate synthase, gene thiE (Rv0414c), UniProt P9WG75, EC 2.5.1.3
  2-[(2R,5Z)-2-carboxy-4-methylthiazol-5(2H)-ylidene]ethyl phosphate + 4-amino-2-methyl-5-(diphosphooxymethyl)pyrimidine + 2 H(+) = thiamine phosphate + CO2 + diphosphate [RHEA:47844] PMID:21818324
  2-(2-carboxy-4-methylthiazol-5-yl)ethyl phosphate + 4-amino-2-methyl-5-(diphosphooxymethyl)pyrimidine + 2 H(+) = thiamine phosphate + CO2 + diphosphate [RHEA:47848] PMID:21818324
  4-methyl-5-(2-phosphooxyethyl)-thiazole + 4-amino-2-methyl-5-(diphosphooxymethyl)pyrimidine + H(+) = thiamine phosphate + diphosphate [RHEA:22328] PMID:21818324
  Cofactors: Mg(2+)
  Regulation: TPS activity is potently inhibited by several molecules such as 4-{[(2-hydroxy-5-nitrophenyl)methylidene]amino}-5-methyl-2-(propan-2-yl)phenol (NSC compound 33472) and 2-{5-[2,4,6-(trinitrophenyl)amino]-1H-tetrazol-1-yl}ethanol (NSC compound 116720).

Sub-pathway: thiamine diphosphate from thiamine phosphate
Step 1 of 1: Thiamine-monophosphate kinase, gene thiL (Rv2977c), UniProt P9WG71, EC 2.7.4.16
  thiamine phosphate + ATP = thiamine diphosphate + ADP [RHEA:15913]
  Function: Catalyzes the ATP-dependent phosphorylation of thiamine-monophosphate (TMP) to form thiamine-pyrophosphate (TPP), the active form of vitamin B1.
  Evidence for the pathway: by sequence model

Pathway: thiamine diphosphate biosynthesis (cofactor biosynthesis) in Mycobacterium tuberculosis (strain ATCC 25618 / H37Rv).
